A lipid-related gene of Danio rerio (LIPID MAPS Proteome Database).

Similarity: Belongs to the annexin family.
Similarity: Contains 4 annexin repeats.
Similarity: Contains annexin repeats.
GO function: calcium-dependent phospholipid binding (IEA); calcium ion binding (IEA); phospholipase inhibitor activity (IEA)
Domains: Annexin; Annexin repeat, conserved site; Annexin, type II; Annexin_repeat

This is anxa2b, annexin A2b (Danio rerio).